pcdh10b (ZFIN:ZDB-GENE-030721-4)
Organism: Danio rerio
Type: Gene Ontology causal activity model

Annotated activities:
- pcdh10b acts causally upstream of or within paraxial mesoderm development [mutant phenotype: PMID 16261626]
- pcdh10b acts causally upstream of or within thalamus development [mutant phenotype: PMID 22180728]
- pcdh10b acts causally upstream of or within somitogenesis [mutant phenotype: PMID 16261626]